Reaction: phosphatidylethanolamine:KDO2-lipid-A ethanolaminephosphotransferase
KEGG reaction R11556

## Equation
Phosphatidylethanolamine + KDO2-lipid A <=> Diacylglycerol + KDO2-lipid A 4'-(2-aminoethyl diphosphate)

## Compounds
Diacylglycerol (C00165, C5H6O5R2)
Phosphatidylethanolamine (C00350, C7H12NO8PR2)
KDO2-lipid A (C06026, C110H202N2O39P2)
KDO2-lipid A 4'-(2-aminoethyl diphosphate) (C21462, C112H208N3O42P3)

## Substrate-product pairs
KDO2-lipid A / KDO2-lipid A 4'-(2-aminoethyl diphosphate) (RC00002)

## Enzymes
lipid A phosphoethanolamine transferase (EC 2.7.8.43)

## Orthologs
lipid A ethanolaminephosphotransferase (eptA, pmrC, K03760): E. coli eptA

## Cross-references
RHEA: 46903
